Curated chemical-gene interactions, Comparative Toxicogenomics Database
Organism: Homo sapiens

Effects on cell and tissue processes:
- the compound results in increased negative regulation of cell population proliferation, in Liver, Cell Line, Tumor (PMID 28236482)

Compound: polihexanide (MeSH C031233)
